MetaCyc pathway: PRPP biosynthesis

1 reaction in ModelSEED biochemistry, ordered through shared intermediates.

1. rxn00770 | ATP:D-ribose-5-phosphate diphosphotransferase | ATP + ribose-5-phosphate <=> AMP + H+ + PRPP | EC 2.7.6.1; dG'0 -2.3 +/- 0.4 kcal/mol (openTECR)

Classes: Cell Wall Biosynthesis; Sugar Biosynthesis; Cell Structure Biosynthesis; Carbohydrate Biosynthesis

Contained in: superpathway of mycolyl-arabinogalactan-peptidoglycan complex biosynthesis; superpathway of histidine, purine, and pyrimidine biosynthesis